A KEGG ortholog group

## Reactions catalysed
  2 L-Glutamate + NADP+ <=> L-Glutamine + 2-Oxoglutarate + NADPH + H+ (R00114)
  L-Glutamate + NADP+ + H2O <=> 2-Oxoglutarate + Ammonia + NADPH + H+ (R00248)

## Pathways
  Alanine, aspartate and glutamate metabolism (map00250)
  Nitrogen metabolism (map00910)
  Metabolic pathways (map01100)
  Biosynthesis of secondary metabolites (map01110)
  Microbial metabolism in diverse environments (map01120)
  Biosynthesis of amino acids (map01230)

## Functional classification
  Enzymes > 1. Oxidoreductases > 1.4  Acting on the CH-NH2 group of donors > 1.4.1  With NAD+ or NADP+ as acceptor > 1.4.1.13  glutamate synthase (NADPH)

This ortholog is glutamate synthase (NADPH) small chain.
KEGG ortholog K00266
Symbol: gltD
EC: 1.4.1.13

## Genes in model organisms
  Escherichia coli K-12 MG1655: gltD
  Bacillus subtilis subsp. subtilis 168: gltD
  Mycobacterium tuberculosis H37Rv: gltD
  Pseudomonas aeruginosa PAO1: gltD
  Synechocystis sp. PCC 6803: gltD

## Cross-references
  COG: COG0493
  GO: 0004355

## References
  Vanoni MA and Curti B. Glutamate synthase: a complex iron-sulfur flavoprotein. Cell Mol Life Sci 55:617-38 (1999) doi:10.1007/s000180050319
  Okuhara H et al. Cloning and inactivation of genes encoding ferredoxin- and NADH-dependent glutamate synthases in the cyanobacterium plectonema boryanum. Imbalances In nitrogen and carbon assimilations caused by deficiency of the ferredoxin-dependent enzyme Plant Physiol 120:33-42 (1999) doi:10.1104/pp.120.1.33
